MNXR182884: CDP-diacylglycerol:myo-inositol 3-phosphatidyltransferase

Reaction: CMP (MNXM1103302) + H(+) (MNXM1) + Phosphatidylinositol (MNXM730331) = myo-inositol (MNXM1105941) + CDP-diacylglycerol (MNXM732256)
Mass and charge balanced.

The same reaction in each source database:
- ModelSEED rxn39311 (CDP-diacylglycerol:myo-inositol 3-phosphatidyltransferase): L-Inositol + CDP-diacylglycerol = CMP + H+ + Phosphatidylinositol
